A KEGG ortholog group

[Functional classification]
KEGG Orthology (KO) > Brite Hierarchies > Protein families: signaling and cellular processes > Domain-containing proteins not elsewhere classified
Domain-containing proteins not elsewhere classified > Src homology (SH) domain-containing proteins > Other SH2 and SH3-containing proteins

This ortholog is SH3 domain-binding glutamic acid-rich protein.
KEGG ortholog K23740
Symbol: SH3BGR

[Genes in model organisms]
Homo sapiens (human): SH3BGR, SH3BGRL, SH3BGRL3, SH3BGRL2
Mus musculus (house mouse): Sh3bgrl2, Sh3bgr, Sh3bgrl, Sh3bgrl3
Drosophila melanogaster (fruit fly): Sh3beta
Rattus norvegicus (rat): Sh3bgrl3, Sh3bgrl, Sh3bgrl4, Sh3bgr, Sh3bgrl2
Danio rerio (zebrafish): sh3bgrl3, sh3bgrl, sh3bgrl2, sh3bgr, zgc:153284

[Cross-references]
GO: 0017124

[References]
Scartezzini P et al. Cloning a new human gene from chromosome 21q22.3 encoding a glutamic acid-rich protein expressed in heart and skeletal muscle. Hum Genet 99:387-92 (1997) PMID:9050928
Egeo A et al. Identification and characterization of a new human gene encoding a small protein with high homology to the proline-rich region of the SH3BGR gene. Biochem Biophys Res Commun 247:302-6 (1998) PMID:9642120
Mazzocco M et al. A novel human homologue of the SH3BGR gene encodes a small protein similar to Glutaredoxin 1 of Escherichia coli. Biochem Biophys Res Commun 285:540-5 (2001) doi:10.1006/bbrc.2001.5169
